MNXR156304: Exchange of 17Alpha-Hydroxypregnenolone

Reaction: 17alpha-hydroxypregnenolone [side 1] = 17alpha-hydroxypregnenolone [side 2]
Mass and charge balanced. Transport between compartments.
Compounds:
- 17alpha-hydroxypregnenolone (MNXM730460; chebi:28750), C21H32O3, charge 0, SMILES CC(=O)[C@@]1(O)CC[C@H]2[C@@H]3CC=C4C[C@@H](O)CC[C@]4(C)[C@H]3CC[C@@]21C

The same reaction in each source database:
- BiGG EX_17ahprgnlone_e (Exchange of 17Alpha-Hydroxypregnenolone): 17alpha-Hydroxypregnenolone [model boundary] = 17alpha-Hydroxypregnenolone [extracellular]
